12-OPDA (cpd00903) in ModelSEED biochemistry

formula C18H27O3, charge -1, mass 291.0; SMILES CC/C=C\C[C@@H]1C(=O)C=C[C@@H]1CCCCCCCC(=O)[O-]; InChIKey PMTMAFAPLCGXGK-JMTMCXQRSA-M

Synonyms: (10Z,15Z)-12-oxophytodienoate; (15Z)-12-oxophyto-10,15-dienoate; (15Z)-12-oxophyto-10,15-dienoic acid; (15Z)-12-Oxophyto-10,15-dienoate; (15Z)-12-Oxophyto-10,15-dienoic acid; 12-Oxo-10,15(Z)-phytodienoic acid; 12-oxo-cis-10,15-phytodienoate; 12-oxo-cis-10,15-phytodienoic acid

KEGG C01226; MetaCyc CPD-729; ChEBI 57411

Formed in:
- NADP + OPC-8:0 <=> NADPH + H+ + 12-OPDA (rxn02441, EC 1.3.1.42)
- 12,13(S)-EOT => 12-OPDA (rxn02442, EC 5.3.99.6)
- 12-OPDA [outside] <=> 12-OPDA [inside] (rxn29356)
- NADP + OPC-8:0 => NADPH + ADP + 12-OPDA (rxn31673, EC 1.3.1.42)
- NADP + OPC-8 <=> NADPH + H+ + 12-OPDA (rxn49439)
- (9Z,13S,15Z)-12,13-epoxyoctadeca-9,11,15-trienoate => 12-OPDA (rxn49490)
- H2O + 1-(9S,13S-12-oxo-10,15Z-phytodienoyl)-2-(7Z,10Z,13Z)-hexadecatrienoyl-3-O-(beta-D-galactosyl)-sn-glycerol => H+ + 12-OPDA + 2-(7Z,10Z,13Z)-hexadecatrienoyl-3-O-(beta-D-galactosyl)-sn-glycerol (rxn52649)
Consumed in:
- 12-OPDA => (S)-pyrethrolone (rxn23097)
- ATP + CoA + 12-OPDA <=> PPi + AMP + (10Z,15Z)-12-oxophytodienoyl-CoA (rxn53785)